Organism: Corynebacterium glutamicum (strain ATCC 13032 / DSM 20300 / JCM 1318 / BCRC 11384 / CCUG 27702 / LMG 3730 / NBRC 12168 / NCIMB 10025 / NRRL B-2784 / 534)

Member: NADPH-dependent resorcinol 4-hydroxylase, gene Cgl1158, UniProt Q8NR94, EC 1.14.13.219
  resorcinol + NADPH + O2 + H(+) => benzene-1,2,4-triol + NADP(+) + H2O [RHEA:48828] PMID:16963551
  Evidence for the pathway: curator inference
Member: Hydroxyquinol 1,2-dioxygenase, gene Cgl1160, UniProt Q8NR92, EC 1.13.11.37
  benzene-1,2,4-triol + O2 => maleylacetate + 2 H(+) [RHEA:35595] PMID:16963551
  Cofactors: Fe(3+)
  Evidence for the pathway: curator inference
Member: Hydroxyquinol 1,2-dioxygenase, gene Cgl3056, UniProt Q8NL92, EC 1.13.11.37
  benzene-1,2,4-triol + O2 => maleylacetate + 2 H(+) [RHEA:35595]
  Cofactors: Fe(3+)
  Function: Involved in resorcinol degradation (Ref.2). Catalyzes the conversion of hydroxyquinol to malelylacetate (Ref.2). Also shows weak activity with catechol, 3-methylcatechol and 4-methylcatechol, but cannot use 4-chlorocatechol, 4-nitrocatechol or protocatechuate (Ref.2).
  Evidence for the pathway: curator inference

Pathway: Aromatic compound metabolism in Corynebacterium glutamicum (strain ATCC 13032 / DSM 20300 / JCM 1318 / BCRC 11384 / CCUG 27702 / LMG 3730 / NBRC 12168 / NCIMB 10025 / NRRL B-2784 / 534).
